DHB-cysteinyl-Cysteinyl-Carrier-Proteins (cpd36952) in ModelSEED biochemistry

formula C24H35N4O12PR2S2, charge 0; SMILES *[NH2+][C@@H](COP(=O)([O-])OCC(C)(C)[C@@H](O)C(=O)NCCC(=O)NCCSC(=O)[C@H](CS)NC(=O)c1cccc(O)c1O)C(*)=O

Synonyms: a 2,3-dihydroxybenzoyl-L-cysteinyl-[L-cysteinyl-carrier protein]

MetaCyc DHB-cysteinyl-Cysteinyl-Carrier-Proteins

Formed in:
- 2,3-dihydroxybenzoate-VibB + CPD-12087 <=> ACP + DHB-cysteinyl-Cysteinyl-Carrier-Proteins (rxn48560)
Consumed in:
- DHB-cysteinyl-Cysteinyl-Carrier-Proteins <=> H2O + DHB-thiazolinyl-PCP (rxn40629, EC 3.13.1.-)